Complex: SNARE complex (Cplx1, Snap25, Stx1a, Vamp2)
Organism: Mus musculus
Source: CORUM 5.0

Subunits:
- Cplx1
- Snap25
- Stx1a
- Vamp2